Data on one enzyme class from the literature (BRENDA)
Natural substrates and products in Escherichia coli: rfaE encodes a bifunctional protein. It is proposed that domain I is involved in the synthesis of D-glycero-D-manno-heptose 1-phosphate, whereas domain II catalyzes the ADP transfer to form ADP-D-glycero-D-manno-heptose [Valvano 2000]; D-glycero-D-manno-heptose 7-phosphate + ATP -> D-glycero-beta-D-manno-heptose 1,7-bisphosphate + ADP (synthesis of ADP-D-beta-D-heptose in Escherichia coli requires three proteins, GmhA (sedoheptulose 7-phosphate isomerase), HldE (bifunctional D-beta-D-heptose 7-phosphate kinase/D-beta-D-heptose 1-phosphate adenylyltransferase), and GmhB (D,D-heptose 1,7-bisphosphate phosphatase)) [Kneidinger 2002]; D-glycero-D-manno-heptose 7-phosphate + ATP -> D-glycero-beta-D-mannoheptose 1,7-bisphosphate + ADP [Valvano 2002]; D-glycero-D-manno-heptose 7-phosphate + ATP -> D-glycero-beta-D-manno-heptose 1,7-bisphosphate + ADP (exclusively forming the beta-anomer, namely, D-glycero-beta-D-manno-heptose-1,7-bisphosphate) [Li 2014]
Substrates and products in Escherichia coli: D-glycero-D-manno-heptose 7-phosphate + ATP -> D-glycero-beta-D-manno-heptose 1,7-bisphosphate + ADP [Kneidinger 2002, McArthur 2005]; D-glycero-D-manno-heptose 7-phosphate + ATP -> D-glycero-beta-D-mannoheptose 1,7-bisphosphate + ADP (bifunctional D-beta-D-heptose-7-phosphate kinase/D-beta-D-heptose-1-phosphate adenylyltransferase. Based on genomic sequence comparisons, bifunctional proteins are predicted to be present in several Gram-negative microorganisms, including Agrobacterium tumefaciens, Buchnera sp., Caulobacter crescentus, Salmonella typhimurium, Salmonella typhi, Vibrio cholerae, Yersinia pestis, Haemophilus influenzae, Helicobacter pylori and Pseudomonas aeruginosa. In contrast, individual genes encoding domains I and II independently are found in Ralstonia eutropha, Neisseria meningitidis and Neisseria gonorrhoeae. In these cases, it is proposed to use the nomenclature hldA and hldC to indicate the individual kinase- and adenylyltransferase-encoding genes, respectively) [Valvano 2002]; 7-O-phosphono-6-deoxy-glycero-D-manno-heptopyranosyl phosphate + ATP -> ? + ADP (low activity) [Li 2014]; 7-phosphate-D-glycero-beta-D-manno-heptose + ATP -> D-glycero-D-manno-beta-heptose 1,7-bisphosphate + ADP [Li 2014]; D-glycero-D-manno-heptose 7-phosphate + ATP -> D-glycero-beta-D-manno-heptose 1,7-bisphosphate + ADP (anomeric phosphorylation by the kinase activity of HldE exclusively forming the beta-anomer, namely, D-glycero-beta-D-manno-heptose-1,7-bisphosphate) [Li 2014]; HldE has highly restricted substrate specificity towards structurally modified heptose-7-phosphate analogues, substrate specificity of enzyme HldE, overview. No activity with D,L-glycero-D-manno-heptose, mannose 6-phosphate, 7-O-phosphono-L-glycero-D-manno-heptopyranosyl phosphate, and 7-O-sulfo-D-glycero-D-manno-heptopyranoside [Li 2014]
Cofactors in Escherichia coli: ATP [Li 2014]
Metals and ions in Escherichia coli: Mg2+ (required) [Li 2014]
Variants in Escherichia coli: D264E (loss of activity) [McArthur 2005]; D264N (loss of enzymatic activity in the mutant protein is not caused by drastic alterations in protein structure) [McArthur 2005]; E198D (loss of enzymatic activity in the mutant protein is not caused by drastic alterations in protein structure) [McArthur 2005]; N195D (loss of activity) [McArthur 2005]; development of an efficient one-pot three enzymes strategy for chemoenzymatic synthesis of ADP-D-glycero-beta-D-manno-heptose (ADP-D, D-heptose) using chemically synthesized D,D-heptose-7-phosphate and the ADP-D,D-heptose biosynthetic enzymes HldE and GmhB, method, overview [Li 2014]
Subunits in Escherichia coli: dimer (HldE comprises two functional domains: an N-terminal region with homology to the ribokinase superfamily (HldE1 domain) and a C-terminal region with homology to the cytidylyltransferase superfamily. HldE functional unit is a dimer and structural components present in each HldE1 monomer are required for enzymatic activity) [McArthur 2005]; x * 55000, SDS-PAGE [Valvano 2002]; the N-terminal domain I spans amino acids 1-318 and shares structural features with members of the ribokinase family. The C-terminal domain II, which spans amino acids 344-477, has all the conserved features of the cytidylyltransferase superfamily [Valvano 2002]
Molecular weight in Escherichia coli: 83000 Da (gel filtration) [McArthur 2005]; 55000 Da (x * 55000, SDS-PAGE) [Valvano 2002]
pH optimum in Escherichia coli: 8 (assay at) [Li 2014]
Temperature optimum in Escherichia coli: 37 °C (assay at) [Li 2014]
Substrates and products in Burkholderia cepacia: D-glycero-beta-D-manno-heptose 7-phosphate + ATP -> D-glycero-beta-D-manno-heptose 1,7-bisphosphate + ADP [Lee 2013]
Inhibitors (-) in Burkholderia cepacia: [[2-([[5-(2,6-dichlorophenyl)-1,2,4-triazin-3-yl]amino]methyl)-1,3-benzothiazol-5-yl]oxy]acetic acid (binds to the nucleotide-binding sites without altering the overall structure of the enzyme or interfering with the binding of D-glycero-beta-D-manno-heptose-7-phosphate) [Lee 2013]; [[2-([[5-(2,6-dimethoxyphenyl)-1,2,4-triazin-3-yl]amino]methyl)-1,3-benzothiazol-5-yl]oxy]acetic acid (binds to the nucleotide-binding sites without altering the overall structure of the enzyme or interfering with the binding of D-glycero-beta-D-manno-heptose-7-phosphate) [Lee 2013]
IC50 in Burkholderia cepacia: 0.00023 mM for [[2-([[5-(2,6-dichlorophenyl)-1,2,4-triazin-3-yl]amino]methyl)-1,3-benzothiazol-5-yl]oxy]acetic acid (pH not specified in the publication, temperature not specified in the publication) [Lee 2013]; 0.00081 mM for [[2-([[5-(2,6-dimethoxyphenyl)-1,2,4-triazin-3-yl]amino]methyl)-1,3-benzothiazol-5-yl]oxy]acetic acid (pH not specified in the publication, temperature not specified in the publication) [Lee 2013]
Crystal structure in Burkholderia cepacia: crystal structures of enzyme-substrate and enzyme-product complexes and complexes with inhibitors [[2-({[5-(2,6-dimethoxyphenyl)-1,2,4-triazin-3-yl]amino}methyl)-1,3-benzothiazol-5-yl]oxy]acetic acid and [[2-([[5-(2,6-dichlorophenyl)-1,2,4-triazin-3-yl]amino]methyl)-1,3-benzothiazol-5-yl]oxy]acetic acid. Enzyme HldA is structurally similar to members of the PfkB carbohydrate kinase family and appears to catalyze heptose phosphorylation via an in-line mechanism mediated mainly by a conserved aspartate, Asp270. Both inhibitors adopt a folded conformation and occupy the nucleotide-binding sites [Lee 2013]
Cloning in Burkholderia cepacia: expression in Escherichia coli [Lee 2013]
Natural substrates and products in Salmonella enterica subsp. enterica serovar Typhimurium: involved in the formation of ADP-L-glycero-D-manno-heptose [Jin 2001]
Subunits in Salmonella enterica subsp. enterica serovar Typhimurium: x * 53000, calculated from sequence [Jin 2001]
Molecular weight in Salmonella enterica subsp. enterica serovar Typhimurium: 53000 Da (x * 53000, calculated from sequence) [Jin 2001]
Cloning in Salmonella enterica subsp. enterica serovar Typhimurium: the rfaE gene encodes a polypeptide of 477 amino acid residues highly homologous to the Salmonella enterica rfaE protein (98% identity), Escherichia coli (93% identity), Yersenia pestis (85% identity), Haemophilus influenzae (70% identity) and Helicobacter pyroli (41% identity) [Jin 2001]
Substrates and products in Bordetella bronchiseptica: D-glycero-D-manno-heptose 7-phosphate + ATP -> D-glycero-beta-D-manno-heptose 1,7-bisphosphate + ADP (the enzyme selectively produces D-glycero-beta-D-mannoheptose 1,7-bisphosphate) [Wang 2010]
Substrates and products in Burkholderia cepacia J2315: D-glycero-beta-D-manno-heptose 7-phosphate + ATP -> D-glycero-beta-D-manno-heptose 1,7-bisphosphate + ADP [Lee 2013]

Enzyme: EC 2.7.1.167: D-glycero-beta-D-manno-heptose-7-phosphate kinase.
Synonyms: bifunctional D-beta-D-heptose-7-phosphate kinase/D-beta-dheptose-1-phosphate adenylyltransferase, D-beta-D-heptose 7-phosphate kinase/D-beta-D-heptose 1-phosphate adenylyltransferase, D-beta-D-heptose 7-phosphotransferase, D-beta-D-heptose-7-phosphate kinase, glycero-manno-heptose 7-phosphate kinase, heptose 7-phosphate kinase, HldE, HldE1 heptokinase
MetaCyc pathways: ADP-L-glycero-beta-D-manno-heptose biosynthesis
KEGG pathways: Lipopolysaccharide biosynthesis
Protein in Escherichia coli: hldE (P76658) (bifunctional protein hldE includes: D-beta-D-heptose 7-phosphate kinase and D-beta-D-heptose 1-phosphate adenosyltransferase) [Valvano 2000, Kneidinger 2002, McArthur 2005]; studied in [Valvano 2002, Li 2014]
Names used in Escherichia coli: D-beta-D-heptose 7-phosphate kinase/D-beta-D-heptose 1-phosphate adenylyltransferase (bifunctional enzyme) [Kneidinger 2002]; D-beta-D-heptose 7-phosphotransferase [McArthur 2005]; D-beta-D-heptose-7-phosphate kinase [McArthur 2005]; glycero-manno-heptose 7-phosphate kinase [McArthur 2005]; heptose 7-phosphate kinase [McArthur 2005]; HldE1 heptokinase [McArthur 2005]; bifunctional D-beta-D-heptose-7-phosphate kinase/D-beta-dheptose-1-phosphate adenylyltransferase [Valvano 2002]; HldE [Li 2014]
Protein in Burkholderia cepacia: hldA (B4EB35) [Lee 2013]
Protein in Salmonella enterica subsp. enterica serovar Typhimurium: hldE (Q7CPR9) (bifunctional protein hldE includes: D-beta-D-heptose 7-phosphate kinase and D-beta-D-heptose 1-phosphate adenosyltransferase) [Jin 2001, Valvano 2000]
Protein in Bordetella bronchiseptica: rfaE (Q7WGU8) (bifunctional protein hldE includes: D-beta-D-heptose 7-phosphate kinase and D-beta-D-heptose 1-phosphate adenosyltransferase) [Wang 2010]
Protein in Burkholderia cepacia J2315: hldA (B4EB35) [Lee 2013]

References:
[Wang 2010] Wang, L.; Huang, H.; Nguyen, H.H.; Allen, K.N.; Mariano, P.S.; Dunaway-Mariano, D. Divergence of biochemical function in the HAD superfamily: D-glycero-D-manno-heptose-1,7-bisphosphate phosphatase (GmhB) (2010), Biochemistry, 49, 1072-1081.
[Jin 2001] Jin, U.H.; Chung, T.W.; Lee, Y.C.; Ha, S.D.; Kim, C.H. Molecular cloning and functional expression of the rfaE gene required for lipopolysaccharide biosynthesis in Salmonella typhimurium (2001), Glycoconj. J., 18, 779-787.
[Valvano 2000] Valvano, M.A.; Marolda, C.L.; Bittner, M.; Glaskin-Clay, M.; Simon, T.L.; Klena, J.D. The rfaE gene from Escherichia coli encodes a bifunctional protein involved in biosynthesis of the lipopolysaccharide core precursor ADP-L-glycero-D-manno-heptose (2000), J. Bacteriol., 182, 488-497.
[Kneidinger 2002] Kneidinger, B.; Marolda, C.; Graninger, M.; Zamyatina, A.; McArthur, F.; Kosma, P.; Valvano, M.A.; Messner, P. Biosynthesis pathway of ADP-L-glycero-beta-D-manno-heptose in Escherichia coli (2002), J. Bacteriol., 184, 363-369.
[McArthur 2005] McArthur, F.; Andersson, C.E.; Loutet, S.; Mowbray, S.L.; Valvano, M.A. Functional analysis of the glycero-manno-heptose 7-phosphate kinase domain from the bifunctional HldE protein, which is involved in ADP-L-glycero-D-manno-heptose biosynthesis (2005), J. Bacteriol., 187, 5292-5300.
[Valvano 2002] Valvano, M.A.; Messner, P.; Kosma, P. Novel pathways for biosynthesis of nucleotide-activated glycero-manno-heptose precursors of bacterial glycoproteins and cell surface polysaccharides (2002), Microbiology, 148, 1979-1989.
[Lee 2013] Lee, T.; Verhey, T.; Antiperovitch, P.; Atamanyuk, D.; Desroy, N.; Oliveira, C.; Denis, A.; Gerusz, V.; Drocourt, E.; Loutet, S.; Hamad, M.; Stanetty, C.; Andres, S.; Sugiman-Marangos, S.; Kosma, P.; Valvano, M.; Moreau, F.; Junop, M. Structural-functional studies of Burkholderia cenocepacia D-glycero-beta-D-manno-heptose 7-phosphate kinase (HldA) and characterization of inhibitors with antibiotic adjuvant and antivirulence properties (2013), J. Med. Chem., 56, 1405-1417.
[Li 2014] Li, T.; Wen, L.; Williams, A.; Wu, B.; Li, L.; Qu, J.; Meisner, J.; Xiao, Z.; Fang, J.; Wang, P.G. Chemoenzymatic synthesis of ADP-D-glycero-beta-D-manno-heptose and study of the substrate specificity of HldE (2014), Bioorg. Med. Chem., 22, 1139-1147.